# ITPRIPL2
Organism: Homo sapiens
Identifier: Q3MIP1
Protein name: Inositol 1,4,5-trisphosphate receptor-interacting protein-like 2

Regulation collected from pathway and interaction resources:
- AR (Androgen receptor) regulates transcription of ITPRIPL2 [HTRIdb; PMID 20610535]

Intercellular roles and location: intracellular, plasma membrane transmembrane, transmembrane, transmembrane predicted